Dimethylallyl diphosphate biosynthesis in Mycolicibacterium vanbaalenii (strain DSM 7251 / JCM 13017 / BCRC 16820 / KCTC 9966 / NRRL B-24157 / PYR-1) (Mycobacterium vanbaalenii)

Class: Isoprenoid biosynthesis

Sub-pathway: dimethylallyl diphosphate from (2E)-4-hydroxy-3-methylbutenyl diphosphate
Step 1 of 1: 4-hydroxy-3-methylbut-2-enyl diphosphate reductase, gene ispH (Mvan_4631), UniProt A1TE06, EC 1.17.7.4
  isopentenyl diphosphate + 2 oxidized [2Fe-2S]-[ferredoxin] + H2O = (2E)-4-hydroxy-3-methylbut-2-enyl diphosphate + 2 reduced [2Fe-2S]-[ferredoxin] + 2 H(+) [RHEA:24488]
  dimethylallyl diphosphate + 2 oxidized [2Fe-2S]-[ferredoxin] + H2O = (2E)-4-hydroxy-3-methylbut-2-enyl diphosphate + 2 reduced [2Fe-2S]-[ferredoxin] + 2 H(+) [RHEA:24825]
  Cofactors: [4Fe-4S] cluster
  Evidence for the pathway: by sequence model

Sub-pathway: dimethylallyl diphosphate from isopentenyl diphosphate
Step 1 of 1: Isopentenyl-diphosphate Delta-isomerase, gene idi (Mvan_1582), UniProt A1T5G2, EC 5.3.3.2
  isopentenyl diphosphate = dimethylallyl diphosphate [RHEA:23284]
  Cofactors: Mg(2+), Mn(2+)
  Location: Cytoplasm
  Function: Catalyzes the 1,3-allylic rearrangement of the homoallylic substrate isopentenyl (IPP) to its highly electrophilic allylic isomer, dimethylallyl diphosphate (DMAPP).
  Evidence for the pathway: by sequence model
